L-proline degradation into L-glutamate in Oceanobacillus iheyensis (strain DSM 14371 / CIP 107618 / JCM 11309 / KCTC 3954 / HTE831)

Class: Amino-acid degradation

Sub-pathway: L-glutamate from L-proline
Step 2 of 2: 1-pyrroline-5-carboxylate dehydrogenase, gene rocA (OB1349), UniProt Q8ERF4, EC 1.2.1.88
  L-glutamate 5-semialdehyde + NAD(+) + H2O = L-glutamate + NADH + 2 H(+) [RHEA:30235]
  Function: Oxidizes L-glutamate 5-semialdehyde (the open-chain tautomer of 1-pyrroline-5-carboxylate/P5C) to L-glutamate in the second step of proline degradation.
  Evidence for the pathway: by sequence model
